TYE7 regulon (part 1 of 2)
Candida albicans SC5314, YEASTRACT+

Systematic name: C1_13140C_A
Product: regulatory transcription factor TYE7
Targets: 2141 genes: 291 with DNA binding evidence, 2030 with expression evidence, 180 with both
Sign: positive means that the factor raises the gene's expression

ChIP (direct evidence; PMID 19816560). Strain SC5314. Condition: Galactose. Genes bound (31):
ACO2, ADH1, ADH5, ATC1, C2_01690W_A, CDC19, DAK2, ENO1, FBA1, FUM11, GCY1, GDB1, GPM1, GSY1, HXK2, LAT1, MDH1-1, NDE1, NTH1, PDC11, PFK1, PFK2, PGI1, PGK1, RHR2,
TDH3, TPI1, TPS1, TPS2, TPS3, TYE7

ChIP (direct evidence; PMID 19816560). Strain SC5314. Condition: Glycine. Genes bound (30):
ADH1, ADH5, ATC1, C2_01690W_A, CDC19, DAK2, ENO1, FBA1, FUM11, GCY1, GDB1, GPM1, HXK2, LAT1, MDH1, NDE1, NTH1, PCK1, PDC11, PFK1, PFK2, PGI1, PGK1, PYC2, RHR2,
TDH3, TPI1, TPS1, TPS2, TPS3

ChIP (direct evidence; PMID 19816560). Strain SC5314. Condition: YPD. Genes bound (22):
ADH1, ADH5, C2_01690W_A, CDC19, DAK2, ENO1, FBA1, GCY1, GPM1, HXK2, NDE1, PDC11, PFK1, PFK2, PGI1, PGK1, RHR2, TDH3, TPI1, TPS1, TPS2, TPS3

Chip-on-chip (direct evidence; PMID 19816560). Strain SC5314. Condition: YPD. Genes bound (247):
ACC1, ADE2, ADK1, AHP1, ALO1, ALS3, APA2, ARC18, ARH2, ATP7, BBC1, C1_00210C_A, C1_00520W_A, C1_00820W_A, C1_02090C_A, C1_02290C_A, C1_02440C_A, C1_02780W_A, C1_03120W_A, C1_03510C_A, C1_06890C_A, C1_07280C_A, C1_07660W_A, C1_07820W_A, C1_11010C_A,
C1_11970C_A, CWP419, C1_12430W_A, C1_12470W_A, C1_14190C_A, C2_00390C_A, C2_00510W_A, C2_00630C_A, C2_00770W_A, C2_01910W_A, C2_03150C_A, C2_03530W_A, RIM111, C2_04730W_A, C2_05710C_A, YHC1, C2_07080C_A, C2_07420W_A, C2_08100W_A, C2_08390W_A, C2_09250W_A, C2_09920W_A, C2_10600W_A, C3_00630W_A, C3_01420C_A,
C3_01540W_A, C3_02690C_A, C3_02840W_A, C3_02920W_A, C3_06140W_A, C3_06860C_A, C3_06920W_A, C3_07370W_A, C3_07550C_A, C4_00710W_A, C4_01800W_A, C4_01970W_A, GPI14, C4_03600C_A, C4_03950C_A, C4_04600C_A, C4_04860W_A, C4_06660W_A, C4_06910W_A, C5_01090C_A, C5_02140C_A, C5_02560C_A, C5_02920W_A, CSU52, C6_00190W_A,
C6_00550W_A, C6_00640C_A, C6_00760W_A, C6_01950C_A, C6_02160W_A, C6_02550W_A, C6_02790C_A, C6_03320W_A, C6_04480C_A, C7_00910C_A, C7_01030C_A, C7_01650W_A, C7_01940C_A, C7_02630W_A, C7_03830C_A, C7_03840W_A, C7_04060W_A, CAN3, CAR2, CAS1, CBP1, CDC19, CDC20, CDC68, CDR3,
CDR4, CIT1, CMK1, COX15, COX5, CRH11, CRH12, CRK1, CRP1, CR_00230W_A, CR_00990W_A, CR_01280C_A, MRP21, CR_03020C_A, CR_03460W_A, CR_03860C_A, CR_03870W_A, CR_04220C_A, CR_05880W_A, CR_06530W_A, CR_07640C_A, CR_07830C_A, CR_07840C_A, CR_08260C_A, CR_08270W_A,
CR_08300C_A, CR_09010C_A, CR_09240C_A, CR_10040W_A, CR_10760C_A, CSC25, CTR2, CYP1, CYS3, CYT2, DAK2, DAL81, DAP2, DSL1, DUG3, EAF6, EAF7, EFH1, ENO1, EPL1, ERG1, ERG10, FAV1, FBA1, FGR32,
FGR37, FTR2, GAP6, GCY1, GPM1, GPM2, GPX3, GRP2, GSP1, GST2, HCR1, HGT7, HRT2, HSP104, HXK2, IFD6, IFE2, IFF11, IFF3, ILV3, ILV6, IMH3, KRE62, LEU4, LYS22,
MDH1-3, MDR1, MEP1, MGM101, MIM1, MNN14, MRS2, NCE102, NDE1, OFD1, OSM1, PDC11, PEX1, PFK1, PFK2, PGA44, PGA7, PGI1, PGK1, PHO113, PHO15, PMT6, PNC1, PRB1, PRP8,
PSF2, PTR22, PXP2, QDR1, RAD53, RAV2, RCH1, RDI1, RHR2, RIM8, RPC19, RPL11, RPS17B, RPS27A, RTA3, RTF1, RVB2, SCS7, SDS22, SEC18, SER33, SMF3, SNG3, SRB1, STF2,
STP1, STR2, SUP35, SUR2, SUT1, TDH3, TPI1, TPK2, TPS1, TPS2, TPS3, TPT1, UPC2, URA1, VAC7, VMA8, XYL2, YHB1, YME1, ZCF14, ZCF24, ZSF1

Chip-on-chip (direct evidence; PMID 19816560). Strain SC5314. Condition: YP galactose. Genes bound (63):
ACO1, ACO2, ADH1, ADH2, ADH5, ALD5, ALD6, ATC1, C1_01360C_A, C1_03940W_A, C2_01690W_A, CDC19, DAK2, ENO1, FBA1, FBP1, FUM11, FUM12, GAL4, GCY1, GDB1, GLC3, GLG2, GPD1, GPD2,
GPH1, GPM1, GSY1, GUT1, GUT2, HXK2, IDH1, IDH2, KGD1, KGD2, LAT1, LPD1, LSC1, LSC2, MDH1, MDH1-1, NDE1, NTH1, PCK1, PDA1, PDB1, PDC11, PDX1, PFK1, PFK2,
PFK26, PGI1, PGK1, PYC2, RHR2, SDH1, SDH2, TDH3, TPI1, TPS1, TPS2, TPS3, TYE7

Microarray analysis - wt vs TF mutant (indirect evidence; PMID 19816560). Strain SC5314. Condition: Glycine. Genes positively regulated (8):
ADH2, ADH5, PFK1, PFK2, RHR2, TPS2, TPS3, TYE7

Microarray analysis - wt vs TF mutant (indirect evidence; PMID 19816560). Strain SC5314. Condition: Hypoxia. Genes positively regulated (14):
ADH2, CDC19, DAK2, FBA1, GCY1, MDH1, PDC11, PFK1, PFK2, PGI1, PGK1, TPI1, TPS3, TYE7

Microarray analysis - wt vs TF mutant (indirect evidence; PMID 19816560). Strain SC5314. Condition: Galactose. Genes positively regulated (7):
ALD5, PFK1, PFK2, PGK1, RHR2, TPS3, TYE7

Microarray analysis - wt vs TF mutant (indirect evidence; PMID 19816560). Strain SC5314. Condition: Galactose. Genes negatively regulated (2):
ALD6, GPD2

RT-PCR - wt vs TF mutant (indirect evidence; PMID 19816560). Strain SC5314. Condition: Hypoxia. Genes positively regulated (4):
CDC19, GPM1, HXK2, TDH3

Microarray analysis - wt vs TF mutant (indirect evidence; PMID 19816560). Strain SC5314. Condition: Control. Genes negatively regulated (2):
PDX1, PYC2

Microarray analysis - wt vs TF mutant (indirect evidence; PMID 21414038). Strain SC5314. Condition: Planktonic growth. Genes positively regulated (2):
C1_08240C_A, C5_02310C_A

Microarray analysis - wt vs TF mutant (indirect evidence; PMID 21414038). Strain SC5314. Condition: Biofilm growth 40h. Genes positively regulated (2):
C2_05060C_A, C6_00980C_A

Microarray analysis - wt vs TF mutant (indirect evidence; PMID 21414038). Strain SC5314. Condition: Planktonic growth. Genes negatively regulated (1):
C3_02930W_A

Microarray analysis - wt vs TF mutant (indirect evidence; PMID 21414038). Strain SC5314. Condition: Biofilm growth 32h. Genes negatively regulated (1):
C6_02950C_A

Microarray analysis - wt vs TF mutant (indirect evidence; PMID 21414038). Strain SC5314. Condition: Biofilm growth 32h. Genes positively regulated (1):
CAR1

Microarray analysis - wt vs TF mutant (indirect evidence; PMID 21414038). Strain SC5314. Condition: Biofilm growth 40h. Genes negatively regulated (1):
PRE9

Microarray analysis - wt vs TF mutant (indirect evidence; PMID 19816560). Strain SC5314. Condition: Hypoxia. Genes negatively regulated (34):
ACO1, ACO2, ADH5, ALD5, C1_11080W_A, FBP1, FUM12, GAL4, GDB1, GLC3, GLK1, GLK4, GPD1, GPD2, GPH1, GUT2, IDH1, IDH2, KGD2, LAT1, LPD1, LSC1, LSC2, MDH1-1, NDE1,
NTH1, PCK1, PDA1, PDX1, PFK26, PYC2, RHR2, SDH2, TPS2

Microarray analysis - wt vs TF mutant (indirect evidence; PMID 19816560). Strain SC5314. Condition: Control. Genes positively regulated (35):
ADH1, ADH2, ADH5, ATC1, C1_01360C_A, C1_11080W_A, CDC19, DAK2, ENO1, FBA1, FBP1, GCY1, GDB1, GLC3, GLK1, GLK4, GPD1, GPD2, GPH1, GPM1, GSY1, HXK2, NTH1, PDC11, PFK1,
PFK2, PFK26, PGI1, PGK1, RHR2, TPI1, TPS1, TPS2, TPS3, TYE7

Microarray analysis - WT vs TF Deletion (indirect evidence; PMID 21414038). Strain CEC1222. Condition: Grown on Thermanox slides (biofilm condition) for 32 h, resuspended by vortexing in 10 ml SD medium and then centrifuged for 5 min at 3500 r.p.m. at 4 °C. Transcription factor gene deletion. Genes positively regulated (225):
AAF1, ABC1, ACS1, ADAEC, ADH1, ADH5, ADK1, AHP1, AHP2, ALT1, AMS1, APE2, AQY1, ARD, ARE2, ASM3, ASR1, BMT4, BMT6, BRO1, C1_01360C_A, C1_01750W_A, C1_01930W_A, C1_02970W_A, C1_03510C_A,
C1_03750W_A, C1_04580C_A, C1_04910C_A, C1_05540C_A, C1_05670W_A, C1_07160C_A, C1_08490W_A, C1_09610W_A, C1_09650W_A, C1_10060C_A, C1_10110W_A, C1_10120C_A, C1_10360C_A, C1_11050W_A, C1_11200W_A, CWP419, C1_14320C_A, C2_01750C_A, C2_02930C_A, RIM111, C2_05990C_A, C2_06760C_A, C2_07270W_A, C2_08330W_A, FPK1,
C2_09100C_A, C2_09710C_A, C2_09820W_A, C2_09980W_A, C2_10050W_A, C3_00030C_A, C3_01540W_A, C3_02920W_A, C3_04360W_A, C3_06860C_A, C4_00950C_A, SMF11, C4_01760W_A, C4_01860C_A, C4_02740W_A, C4_03200C_A, C4_05080C_A, C4_06420W_A, C4_06730C_A, C5_00390C_A, C5_02220C_A, C5_02520W_A, C5_03510C_A, C5_04030W_A, C5_04050W_A,
C5_04940W_A, C5_04950C_A, C5_05180W_A, C6_02560W_A, C6_02640C_A, C6_03260W_A, C6_03320W_A, C6_04510C_A, C7_00340C_A, C7_01650W_A, C7_02110W_A, C7_03160W_A, C7_04170W_A, CAR2, CCR4, CDC19, CMK1, COF1, CPY1, CRP1, CR_00090C_A, CR_00290W_A, CR_01090W_A, CR_05680C_A, CR_05750W_A,
CR_06260W_A, CR_07170W_A, CR_07700W_A, CR_07910C_A, CR_08000C_A, CR_09010C_A, CR_09610C_A, CR_10040W_A, CSC25, CTF8, CTM1, CTR2, CUP9, CYP1, DAK2, DDR48, DED81, DOT5, DQD1, DUR1,2, ECM4, ENG1, ENO1, ERG11, FBA1,
FBP1, FRP1, GAC2, GAP2, GCA1, GCY1, GDB1, GIT3, GLY1, GPM1, GPM2, GRE3, GSG1, GSY1, HEM13, HGT6, HGT7, HGT8, HIT1, HMO1, HNT1, HSK3, HTA1, HTA2, HXK2,
HYR3, IFE2, IFK2, INO1, JEM1, LAP3, LAP4, LYS1, LYS12, MBF1, MIG1, MIH1, MIT1, MLS1, MMS21, MNN1, MNN15, MSM1, MSN4, NRG1, NRM1, OFR1, OPT1, OSM1, PDC11,
PFK1, PFK2, PGA10, PGA45, PGA7, PGI1, PGK1, PGM2, PHO84, PHO87, PIR1, PPT2, PRX1, PSF1, PST1, PTR22, RBE1, RBT5, RIB4, RNR22, ROB1, RSN1, SAC6, SBP1, SDH1,
SET3, SHA3, SMI1, SMT3, SNZ1, SOD3, STF2, SUR2, TDH3, THR4, TPI1, TPS2, TPS3, TYE7, UCF1, UGA33, UPC2, URA1, XYL2, YAK1, YKE2, YKU80, ZCF27, ZCF3, ZCF6

Microarray analysis - WT vs TF Deletion (indirect evidence; PMID 21414038). Strain CEC1222. Condition: Grown on Thermanox slides (biofilm condition) for 24 h, resuspended by vortexing in 10 ml SD medium and then centrifuged for 5 min at 3500 r.p.m. at 4 °C. Transcription factor gene deletion. Genes positively regulated (165):
AAH1, ADH5, ALD6, APE2, ARG2, ARO2, ARO3, ASN1, ATP16, AVT4, BAT21, BAT22, BMT4, C1_02210W_A, C1_02970W_A, C1_03510C_A, C1_04470C_A, C1_04530C_A, C1_05540C_A, C1_11730W_A, C2_02930C_A, C2_04300C_A, C2_04490W_A, C2_06080C_A, SNF12,
C2_07140W_A, C2_07270W_A, C2_07420W_A, C2_07860W_A, C2_08960C_A, C2_09710C_A, C3_01540W_A, C3_01900C_A, C3_01940C_A, C3_02410C_A, C3_02920W_A, C3_03020W_A, C3_04410C_A, C3_06860C_A, PRP19, C3_07820W_A, C4_00500W_A, C4_01240C_A, C4_06670W_A, C4_06860C_A, C5_00380W_A, C5_00390C_A, C5_01530C_A, C5_01960C_A, C5_02520W_A,
C5_02780W_A, C5_03490C_A, C5_04320C_A, C5_04850W_A, C5_04940W_A, C6_02560W_A, C6_03240W_A, C6_03260W_A, C6_03320W_A, C7_01500W_A, C7_03200C_A, C7_03240W_A, C7_04210C_A, CAR2, CBF1, CCR4, CDC19, CDC7, CDR2, CNB1, COX15, CRP1, CR_07850W_A, CR_08300C_A, CR_08330W_A,
CR_08650C_A, CR_08900C_A, SMD1, CTM1, CWH41, DAK2, DCR1, DED81, ENO1, ERG1, ERG11, ERG251, ESS1, FBA1, GAP2, GLO1, GLT1, GLY1, GPM1, GSG1, GSY1, GYP1, HAM1, HEM13, HEM14,
HGT7, HGT8, HIS4, HMI1, HOC1, HOM3, HOM6, HRT2, HTA1, HXK2, HYM1, HYR1, ILS1, ILV1, IML2, LEM3, LYS2, LYS22, MDJ2, MRE11, MSM1, MXR1, NAT4, OFR1, OSM1,
PDC11, PDX3, PFK1, PFK2, PGI1, PGK1, PGM2, PHO81, PHO84, PHR2, PMT4, PRC3, PRO1, PRX1, PSF1, PTR22, QDR1, RAD51, RBE1, RCA1, RIB4, RIM13, RNR22, SEC7, SER33,
SIT1, SPB4, SPC19, SRB8, SSN6, STF2, SUR2, TDH3, TPI1, TPS2, TPS3, TRP5, TYE7, URA1, CR_05040W_A

Microarray analysis - WT vs TF Deletion (indirect evidence; PMID 21414038). Strain CEC1222. Condition: Grown on Thermanox slides (biofilm condition) for 32 h, resuspended by vortexing in 10 ml SD medium and then centrifuged for 5 min at 3500 r.p.m. at 4 °C. Transcription factor gene deletion. Genes negatively regulated (364):
AAT22, ACC1, ACO1, ADE17, ADE2, ADE4, VIP1, AGP2, ALI1, ALS1, AOX2, ASC1, ASG1, ATP17, ATP19, ATP2, BCR1, BET4, BMS1, C1_00510W_A, C1_01490W_A, C1_01680C_A, C1_01860W_A, C1_02300W_A, C1_03790C_A,
NUE2, C1_03990W_A, IFD1, C1_04600C_A, REC8, C1_04970W_A, C1_05270C_A, C1_05380C_A, C1_05630C_A, C1_06030C_A, QCR10, C1_06510C_A, C1_06760C_A, C1_07490C_A, NUO4, C1_08110W_A, C1_08610C_A, C1_09350W_A, C1_10470W_A, C1_10620W_A, C1_10730W_A, C1_10970W_A, C1_11150W_A, C1_11280W_A, YSF3,
C1_11860W_A, C1_12250C_A, C1_12680W_A, C1_13370W_A, C1_14090W_A, C2_00700W_A, C2_00760C_A, C2_00790C_A, C2_01630W_A, C2_01720C_A, C2_02020W_A, C2_02300W_A, C2_02410W_A, C2_02490C_A, C2_02540W_A, C2_04080W_A, TIF33, C2_04820W_A, C2_05760C_A, C2_06270W_A, C2_06480W_A, C2_06490W_A, C2_07190C_A, C2_07360W_A, C2_07540W_A,
C2_08180C_A, C2_09660W_A, C2_09870W_A, C2_10600W_A, C3_00450C_A, C3_01950C_A, C3_02020W_A, C3_02070C_A, C3_02190C_A, C3_02290W_A, PET111, SNU13, C3_05160C_A, C3_05440C_A, C3_06370C_A, C3_06750W_A, C3_06990W_A, C3_07420W_A, C4_00410W_A, C4_00820W_A, C4_00940W_A, C4_02400C_A, C4_03090W_A, C4_03700W_A, C4_03720C_A,
C4_03830W_A, C4_05230C_A, C4_05250W_A, C4_05330C_A, C4_05340W_A, C4_06090C_A, C4_06170C_A, C4_06210C_A, C4_06370C_A, C5_00130C_A, C5_00170W_A, C5_01110W_A, PPR4, C5_01440C_A, C5_01610W_A, C5_02040W_A, C5_02590C_A, C5_02730C_A, C5_03800W_A, C5_03850W_A, C5_03920C_A, C5_04900C_A, C6_00360C_A, C6_01040C_A, C6_02330W_A,
C6_02430W_A, C6_02470W_A, EMF1, C6_04290W_A, C6_04530C_A, C7_00680W_A, C7_01030C_A, FMP28, C7_01600W_A, C7_01610W_A, C7_02340C_A, C7_02460C_A, C7_03850W_A, C7_04200C_A, CAN2, CCT3, CCT7, CDR1, CHS7, CHT4, CKB2, COX13, COX17, COX4, COX5,
COX9, CPA2, CR_00310C_A, CR_01370C_A, CR_01950W_A, CR_02620C_A, CR_02700W_A, CR_03160W_A, VHT1, CR_04160C_A, CR_04230W_A, CR_04300W_A, CR_04580W_A, INO80, CR_04750W_A, SAP155, CR_05310W_A, CR_05860W_A, CR_07470W_A, CR_07760W_A, CR_08040W_A, CR_08590W_A, CR_10140W_A, CR_10260W_A, CR_10410C_A,
CR_10830C_A, CUP1, CWH8, CYS3, CYT1, DAP2, DBP2, DBP7, DCK1, DCK2, DRS1, ECE1, ECM1, ECM17, EGD2, EIF4E, ELF1, ENP2, ENT3, ERB1, ERG25, FAA4, FAD2, FAD3, FAS1,
FESUR1, FGR27, FLC2, FLU1, FUM11, GCF1, GCV2, GDA1, GLN1, GLX3, GPD2, GUA1, GUK1, HAC1, HMG1, HMX1, HPT1, HRR25, HSP60, IDH2, IFR2, IHD1, IMH3, IMP4, INT1,
IRA2, KGD2, KIN3, KIP1, KRE30, LAT1, LHP1, LYS21, MAK16, MAK21, MAM33, MDN1, MED1, MED11, MET8, MGE1, MIR1, MLT1, MRP17, MRR1, MRS7, MSB2, MSH6, MSI3, MSS116,
MSS51, MTM1, MTO1, MUP1, NAP1, NCE103, NIP1, NMD3, NOC2, NOG1, NOP1, NOP13, NOP14, NOP15, NOP4, NOP5, NOP8, NPL4, OPI1, PAM16, PAM18, PCL1, PDA1, PDB1, PDR16,
PDR17, PDX1, PET9, PGA56, PGA62, PHA2, PHM7, PHO88, PIM1, PMI1, PMT1, POP3, POR1, PRP39, PTC2, PWP1, QCR2, QCR7, RAS1, RCK2, RDI1, RHD3, RHO1, RIO2, RMS1,
RNH1, RNR3, RPA135, RPA190, RPA34, RPG1A, RPL11, RPO41, RPS24, RPS6A, RRP6, RRP8, RRP9, RTA2, SDH12, SEC9, SEO1, SFL1, SHM2, SHY1, SIK1, SLC1, SMC3, SOD2, SOD5,
SOU1, SPA2, SPB1, SSA2, SSB1, SSC1, STE13, STT3, SUI1, SUP35, SWI6, THR1, TIF11, TIM10, TMA19, TOM20, TOM22, TOP1, TOP2, TPO3, TRM1, TSR1, TUF1, UBP1, URA2,
UTP20, UTP21, UTP8, UTP9, VPS51, WH11, YDJ1, YMC1, YOR1, YPT31, YTM1, ZCF1, ZCF13, ZUO1

Microarray analysis - WT vs TF Deletion (indirect evidence; PMID 21414038). Strain CEC1222. Condition: Grown on Thermanox slides (biofilm condition) for 40 h, resuspended by vortexing in 10 ml SD medium and then centrifuged for 5 min at 3500 r.p.m. at 4 °C. Transcription factor gene deletion. Genes negatively regulated (531):
AAT22, ACB1, ACC1, ACO1, ACO2, ACS2, ACT1, ADE12, ADE13, ADE17, ADE2, ADE4, ADE5,7, ADE6, AGP2, AHA1, AHP1, AIP2, AKL1, AKR1, ALG6, ALS1, ALS3, APA2, APE3,
APS3, ARC40, ARF2, ARO2, ARO3, ARO4, ARP2, ARP3, ATP1, ATP14, ATP17, ATP19, ATP2, ATP3, ATX1, BEM2, BFR1, BLM3, BMT1, C1_01250W_A, HOT1, C1_01580W_A, C1_02430C_A, C1_02760W_A, C1_02970W_A,
C1_03360W_A, C1_03600W_A, C1_03940W_A, C1_04200C_A, C1_04280C_A, C1_04970W_A, C1_05210C_A, C1_05930C_A, C1_05980W_A, QCR10, C1_07390W_A, C1_07490C_A, C1_07590C_A, OSH2, C1_09110W_A, C1_10510W_A, TCB1, C1_11120C_A, C1_11760C_A, C1_11860W_A, C1_11890W_A, C1_13030C_A, C1_13270W_A, C1_13280C_A, C1_13720W_A,
C1_14060W_A, C1_14080W_A, C1_14090W_A, RPN11, C2_00400C_A, C2_00410C_A, C2_00700W_A, C2_00880W_A, C2_01160W_A, RPN9, C2_01740C_A, C2_01930C_A, C2_02050C_A, ZRC1, C2_02410W_A, C2_02540W_A, C2_03020C_A, C2_03560C_A, SMX2, C2_04770W_A, C2_05580W_A, OSH4, C2_06230W_A, C2_06890C_A, C2_08160C_A,
C2_08180C_A, C2_09650W_A, C2_09930W_A, MET32, C2_10670W_A, C2_10860C_A, C3_00730W_A, EIS1, C3_01210C_A, C3_01620W_A, C3_01690W_A, C3_01720C_A, C3_02210C_A, PET111, STH1, YSY6, C3_04590W_A, C3_05510W_A, C3_05760W_A, C3_05880C_A, C3_06540C_A, C3_06670C_A, C3_06750W_A, C3_07050W_A, C3_07130W_A,
DRS2, C3_07380W_A, C3_07420W_A, PRP19, C4_00330C_A, C4_00410W_A, C4_00470C_A, C4_00860C_A, C4_01140C_A, C4_03080W_A, DNF3, C4_03150W_A, C4_03400W_A, C4_03720C_A, C4_04160W_A, C4_05180C_A, C4_05260W_A, C4_05740C_A, C4_05820W_A, NUM11, C4_06210C_A, C4_06690C_A, C4_06810C_A, SEM1, C4_07130W_A,
C5_00550C_A, C5_01960C_A, C5_02500C_A, C5_02730C_A, C5_03110C_A, C5_03120W_A, C5_03260C_A, C5_03930C_A, C5_03970W_A, CWC25, C5_04900C_A, GPX31, C6_02330W_A, C6_02410W_A, C6_02430W_A, C6_03620C_A, C6_04100W_A, C6_04290W_A, C7_00680W_A, C7_01710W_A, C7_03850W_A, C7_04200C_A, C7_04280C_A, CAM1-1, CAS4,
CCC1, CCH1, CCP1, CCT5, CCT7, CDC12, CDC3, CDC39, CDC60, CDC68, CDR1, CEF3, CHC1, CHS2, CHS3, CHS4, CHS6, CHS7, CHS8, CLB4, CLC1, CMP1, COX17, COX4, COX5,
COX6, COX7, COX8, CPA2, CPR3, CRH11, CR_00130C_A, CR_00230W_A, CR_01320C_A, CR_01490C_A, CR_01780W_A, CR_02620C_A, VHT1, CR_03600C_A, SEC63, CR_04170W_A, CR_04650W_A, INO80, CR_04920W_A, CR_05130C_A, CR_05150W_A, CR_05360C_A, CR_07220C_A, CR_08260C_A, CR_09010C_A,
CR_09070C_A, CR_09100C_A, CR_09230C_A, CR_09310W_A, CR_09330C_A, CR_10140W_A, CR_10470C_A, VPS3, CSH3, CSP37, CST20, CTP1, CUP1, CWH41, CWH43, CWH8, DAL7, DBP7, DCK1, DOA4, DPM1, DPM2, DPM3, DPS1-1, DRG1,
DYN1, ECE1, ECM29, EFT2, EGD1, EGD2, ENT3, ERB1, ERG10, ERG11, ERG2, ERG6, ERP5, ERV29, ESS1, FAA4, FAD3, FAS1, FAS2, FCR3, FDH3, FRP3, FRS1, FRS2, FUM12,
GAD1, GCF1, GCN1, GCV1, GDH3, GEA2, GFA1, GIR2, GLO1, GLT1, GLX3, GND1, GPI1, GSC1, HAC1, HAM1, HCH1, HEM15, HET1, HMG1, HOM2, HOM6, HSP60, HSP78, HSP90,
HUT1, HWP1, HYR1, IDI1, IFM1, IHD1, ILV2, ILV5, IMH3, INT1, IPP1, IRA2, IST2, JEN1, KAR2, KIP3, KIP4, KRE5, LAT1, LEU2, LEU4, LHP1, LHS1, LMO1, LPD1,
LRG1, LRO1, LSC1, LSC2, LTE1, LYS1, LYS2, LYS21, LYS22, LYS4, LYS9, MAM33, MCA1, MCI4, MCM2, MCR1, MDH1-1, MED15, MET6, MGM101, MIA40, MIS11, MLC1, MLT1, MNN2,
MNS1, MON2, MRP20, MRP8, MRS7, MSB2, MSF1, MSI3, MTS1, MYO2, NIP1, NMD3, NOC2, NPL4, NRM1, NTF2, NUO1, NUO2, PDA1, PDB1, PDC11, PDI1, PDX1, PET100, PFY1,
PGA13, PGA52, PGA53, PGA54, PGA59, PGA6, PGA63, PHM7, PIL1, PIM1, PLB5, PLD1, PMA1, PMC1, PMM1, PMT1, POL30, POR1, PR26, PRE10, PRE2, PRE5, PRE6, PRE8, PRN4,
PRO2, PSA2, PST3, PTP3, PUP2, PUP3, PUS7, PWP2, PYC2, QCR7, RAD50, RAD57, RAS1, RAT1, RBP1, RBT1, RBT4, RDI1, RFA1, RFC1, RHD3, RHO1, RNA1, RNH1, RNR1,
RPA135, RPD31, RPG1A, RPL17B, RPN1, RPN2, RPN3, RPN7, RPO21, RPS14B, RPS23A, RPS30, RSP5, RTA2, RTS1, SCL1, SDH12, SEC18, SEC20, SEC21, SEC26, SEC27, SEC61, SEC7, SEC9,
SEN2, SEO1, SER2, SES1, SFL1, SGT1, SGT2, SHM2, SHP1, SIN3, SKP1, SLA1, SLA2, SNF2, SOD1, SOD2, SOL1, SPC3, SPE1, SPE2, SPE3, SPF1, SRB1, SRP54, SSA2,
SSC1, SSD1, STE13, STE2, STI1, STT3, SUP35, SWI4, TAL1, THS1, TIF, TIF34, TIF4631, TIM50, TKL1, TOM1, TOM22, TOM6, TOM70, TOS1, TPD3, TPM2, TRA1, TRP4, TRR1,
TRX1, TTR1, TUB1, TUB2, TUF1, TUP1, TYS1, UBA1, UBR1, URA2, UTP13, UTP20, VMA10, VMA2, VPS1, VPS34, VPS36, WBP1, WRS1, YBN5, YCP4, YDC1, YMC1, YNK1, YOR1,
YPD1, YRB1, YVC1, YWP1, ZCF17, ZCF8

Microarray analysis - WT vs TF Deletion (indirect evidence; PMID 21414038). Strain CEC1222. Condition: Grown on Thermanox slides (biofilm condition) for 40 h, resuspended by vortexing in 10 ml SD medium and then centrifuged for 5 min at 3500 r.p.m. at 4 °C. Transcription factor gene deletion. Genes positively regulated (262):
ABC1, ACS1, ADH1, ADH5, AMS1, AQY1, ARD, ARG2, ARG4, ARG83, ASM3, ATO2, AUR1, BRG1, BUB3, C1_00190C_A, C1_01130W_A, GAC1, C1_01510W_A, C1_01710W_A, C1_02270C_A, PMP5, C1_03180W_A, C1_03870C_A, C1_05160C_A,
C1_05440C_A, C1_06220C_A, C1_07160C_A, C1_08490W_A, C1_08610C_A, C1_10060C_A, C1_10350C_A, C1_11080W_A, C1_11140W_A, C1_11200W_A, C1_11320C_A, C1_11670W_A, C1_12330W_A, C1_12370W_A, C1_13130C_A, C1_13240W_A, C1_13250W_A, C2_00090W_A, C2_00740C_A, C2_01750C_A, ZRT3, C2_02390W_A, C2_02580W_A, C2_02920W_A, C2_04850C_A,
C2_05330C_A, C2_06530W_A, SKY2, C2_07640W_A, C2_08170W_A, C2_08750W_A, FPK1, C2_09510C_A, C2_09710C_A, C2_09880C_A, C2_09980W_A, C2_10790C_A, C3_00940W_A, C3_01190C_A, C3_02670W_A, C3_02750W_A, C3_03370C_A, C3_03760W_A, C3_06280W_A, C3_06860C_A, C3_07140C_A, C3_07940W_A, C4_00100C_A, C4_00920C_A, C4_02520C_A,
C4_02740W_A, C4_05900C_A, C5_00390C_A, C5_00600C_A, C5_02680W_A, C5_03510C_A, C5_03710C_A, C5_04030W_A, C5_04610W_A, C5_04870W_A, C5_04950C_A, C6_00290W_A, C6_00700C_A, C6_00900C_A, C6_01590W_A, C6_02370C_A, C6_02420W_A, C6_02580W_A, C6_03370W_A, C6_03460W_A, C7_00350C_A, C7_01430C_A, C7_01680C_A, C7_01910C_A, C7_02110W_A,
C7_02360W_A, C7_03160W_A, C7_03280C_A, CAN1, CDC19, CDG1, CDR4, CET1, CFL2, CHA1, CIRT4B, CNT, CPA1, CPH2, CRG1, CRH12, NGS1, CR_00310C_A, CR_00420W_A, CR_00810W_A, CR_02120C_A, CR_02670C_A, CR_02800C_A, CR_03250C_A, CR_03960C_A,
CR_04330W_A, CR_04370W_A, CR_05540C_A, CR_05680C_A, CR_06650C_A, CR_07170W_A, CR_07820W_A, CR_07830C_A, CR_07840C_A, CR_09440C_A, CR_09610C_A, CR_09620C_A, GNP2, CTF8, CTR1, CTR2, CUP9, DFG16, DIP5, DOT5, ECM21, ERG251, FBA1, FCY21, FEN1,
FET34, FET99, FGR12, FLO8, FRP1, GAC2, GAL10, GAP1, GCA1, GCN4, GDH2, GIT3, GLY1, GNP1, GPD1, GPI19, GPM1, GPR1, GSG1, GSY1, HGT14, HGT19, HGT6, HGT8, HIT1,
HMX1, HNM1, HTA1, HXK2, ISA2, ISU1, ITR1, KNS1, KRE1, LAP3, LIP3, MDM34, MEP1, MID1, MIG1, MNN1, MNN23, MOH1, MSN5, NCE102, NCE4, NRG1, OSM1, PCK1, PFK1,
PFK2, PGA34, PGA48, PGA62, PGA7, PGK1, PGM2, PHHB, PHO84, PHO87, PLB3, POT1, PRB1, PRX1, PSF1, PTC8, PTR22, PUT1, PUT2, QDR1, RBE1, RBT5, RCK2, REG1, RER2,
RGA2, RGT1, RHR2, SAP2, SCW4, SDS24, SEC14, SEC2, SHA3, SIM1, SIP5, SKN2, SMI1, SOD3, SOD6, SRR1, SSU1, STF2, SUR2, SUT1, TDH3, TEC1, TIM12, TIM17, TIM22,
TPS2, TPS3, TYE7, UBP13, UCF1, WSC1, XYL2, YKE2, ZCF1, ZCF23, ZCF3, ZSF1

Microarray analysis - WT vs TF Deletion (indirect evidence; PMID 21414038). Strain CEC1222. Condition: Grown on Thermanox slides (biofilm condition) for 24 h, resuspended by vortexing in 10 ml SD medium and then centrifuged for 5 min at 3500 r.p.m. at 4 °C. Transcription factor gene deletion. Genes negatively regulated (154):
ADE13, ADE2, ADE4, ALK2, AOX2, ARC19, ARX1, BEM2, C1_03400W_A, C1_04090C_A, C1_06800W_A, C1_07470C_A, C1_08610C_A, C1_09040C_A, C1_10620W_A, C1_11320C_A, C1_11580W_A, C1_11770C_A, C1_11930W_A, C1_12180C_A, C1_12710C_A, C2_00790C_A, C2_01630W_A, C2_01660C_A, C2_01720C_A,
C2_01930C_A, C2_03360W_A, C2_04000C_A, C2_04080W_A, C2_04570W_A, C2_05160C_A, C2_05300C_A, C2_07800W_A, C2_08180C_A, C2_09510C_A, C2_10790C_A, C3_01520C_A, NSG2, C3_03270W_A, C3_05320W_A, C3_07420W_A, C3_07600W_A, C4_03830W_A, C4_06470W_A, C5_00030W_A, C5_01610W_A, C5_02680W_A, C5_02920W_A, RHT1, C6_00180C_A,
C6_00360C_A, C6_02200C_A, C6_02380W_A, C6_02800W_A, C6_03380W_A, C6_03950C_A, C6_04250W_A, C7_03040W_A, C7_03850W_A, CAT1, COX11, COX17, COX5, COX6, COX7, COX9, CR_00310C_A, CR_01550C_A, CR_01950W_A, CR_03120W_A, CR_03980W_A, CR_04580W_A, CR_06040W_A, CR_06840W_A, CR_08040W_A,
CR_08270W_A, CR_08610W_A, CR_09800C_A, GNP2, CR_10140W_A, CR_10410C_A, CSP37, CUP1, CYM1, CYS3, CYT1, DBP2, DCK1, ECE1, ECM1, ECM33, ENP2, FEN12, FLU1, FUN12, GAL10, GCS1, GIR2, GLN1, GPI8,
HGT20, HMX1, HSP60, IDH1, IDH2, INT1, KGD2, KTR2, LAT1, LSC1, MAM33, MET28, MET6, MGE1, MIR1, MRP17, MRPL37, MRPS9, MUM2, NCE102, NCE103, NEP1, NOP1, NSA1, NUP188,
